Reaction: 2,6-Dichloroindophenol + 5alpha-Androstane-17beta-ol-3-one <-> Reduced 2,6-dichlorophenolindophenol + 5alpha-Androst-1-en-17beta-ol-3-one (SABIO-RK)

Mycobacterium tuberculosis: 3-oxosteroid 1-dehydrogenase (EC 1.3.99.4), kstD (P71864). Source: 3-Keto-5alpha-steroid Delta(1)-dehydrogenase from Rhodococcus erythropolis SQ1 and its orthologue in Mycobacterium tuberculosis H37Rv are highly specific enzymes that function in cholesterol catabolism (PMID 18031290).
  - 2,6-Dichloroindophenol + 5alpha-Androstane-17beta-ol-3-one => 5alpha-Androst-1-en-17beta-ol-3-one + Reduced 2,6-dichlorophenolindophenol; cofactor FAD; rate law Michaelis-Menten; recombinant; pH 7.4, 30 °C; concentration(2,6-Dichloroindophenol) 8e-05 M, Km(5alpha-Androstane-17beta-ol-3-one) 3.3e-05 ± 1e-05 M
Rhodococcus erythropolis: 3-oxosteroid 1-dehydrogenase (EC 1.3.99.4), kstD3 (A9QAE5). Source: 3-Keto-5alpha-steroid Delta(1)-dehydrogenase from Rhodococcus erythropolis SQ1 and its orthologue in Mycobacterium tuberculosis H37Rv are highly specific enzymes that function in cholesterol catabolism (PMID 18031290).
  - 5alpha-Androstane-17beta-ol-3-one + 2,6-Dichloroindophenol => Reduced 2,6-dichlorophenolindophenol + 5alpha-Androst-1-en-17beta-ol-3-one; cofactor FAD; rate law Michaelis-Menten; recombinant; pH 7.4, 30 °C; Km(5alpha-Androstane-17beta-ol-3-one) 3.6e-05 ± 3e-06 M, concentration(2,6-Dichloroindophenol) 8e-05 M
Rhodococcus erythropolis: 3-oxosteroid 1-dehydrogenase (EC 1.3.99.4), kstD2 (Q8RLT5). Source: 3-Keto-5alpha-steroid Delta(1)-dehydrogenase from Rhodococcus erythropolis SQ1 and its orthologue in Mycobacterium tuberculosis H37Rv are highly specific enzymes that function in cholesterol catabolism (PMID 18031290).
  - 5alpha-Androstane-17beta-ol-3-one + 2,6-Dichloroindophenol => Reduced 2,6-dichlorophenolindophenol + 5alpha-Androst-1-en-17beta-ol-3-one; cofactor FAD; rate law Michaelis-Menten; recombinant; pH 7.4, 30 °C; concentration(2,6-Dichloroindophenol) 8e-05 M, Km(5alpha-Androstane-17beta-ol-3-one) 6e-06 ± 1e-06 M
Rhodococcus erythropolis: 3-oxosteroid 1-dehydrogenase (EC 1.3.99.4), kstD1 (Q9RA02). Source: 3-Keto-5alpha-steroid Delta(1)-dehydrogenase from Rhodococcus erythropolis SQ1 and its orthologue in Mycobacterium tuberculosis H37Rv are highly specific enzymes that function in cholesterol catabolism (PMID 18031290).
  - 2,6-Dichloroindophenol + 5alpha-Androstane-17beta-ol-3-one => 5alpha-Androst-1-en-17beta-ol-3-one + Reduced 2,6-dichlorophenolindophenol; cofactor FAD; rate law Michaelis-Menten; recombinant; pH 7.4, 30 °C; concentration(2,6-Dichloroindophenol) 8e-05 M, Km(5alpha-Androstane-17beta-ol-3-one) 3.6e-05 ± 4e-06 M